MNXR115932: glutaryl coenzyme A dehydrogenase

Reaction: glutaryl-CoA + an oxidized electron-transfer flavoprotein = (2E)-butenoyl-CoA + CO2 + a reduced electron-transfer flavoprotein
Not balanced or not checked.
Compounds:
- glutaryl-CoA (MNXM1104451; chebi:57378), C26H37N7O19P3S, charge -5, SMILES CC(C)(COP(=O)([O-])OP(=O)([O-])OC[C@H]1O[C@@H](N2C=NC3=C2N=CN=C3N)[C@H](O)[C@@H]1OP(=O)([O-])[O-])[C@@H](O)C(=O)NCCC(=O)NCCSC(=O)CCCC(=O)[O-]
- an oxidized electron-transfer flavoprotein (MNXM53428; metacycM:ETF-Oxidized), C13H10N4O2*, charge -1, SMILES [*]CN1C2=CC(C)=C(C)C=C2N=C2C(=O)[N-]C(=O)N=C21
- (2E)-butenoyl-CoA (MNXM1363936; chebi:57332), C25H36N7O17P3S, charge -4, SMILES C/C=C/C(=O)SCCNC(=O)CCNC(=O)[C@H](O)C(C)(C)COP(=O)([O-])OP(=O)([O-])OC[C@H]1O[C@@H](N2C=NC3=C2N=CN=C3N)[C@H](O)[C@@H]1OP(=O)([O-])[O-]
- CO2 (MNXM13; chebi:16526), CO2, charge 0, SMILES O=C=O
- a reduced electron-transfer flavoprotein (MNXM2229; metacycM:ETF-Reduced), C13H13N4O2*, charge 0, SMILES [*]CN1C2=C(C=C(C)C(C)=C2)NC2=C1NC(=O)NC2=O
EC numbers: 1.3.8.6 (glutaryl-CoA dehydrogenase (ETF))

The same reaction in each source database:
- MetaCyc GLUTARYL-COA-DEHYDROGENASE-RXN: glutaryl-CoA + an oxidized electron-transfer flavoprotein + 2 H+ => crotonyl-CoA + CO2 + a reduced electron-transfer flavoprotein
- ModelSEED rxn19840 (glutaryl coenzyme A dehydrogenase; GLUTARYL-COA-DEHYDROGENASE-RXN.c; glutaryl-CoA dehydrogenase; glutaryl-CoA:(acceptor) 2,3-oxidoreductase (decarboxylating); glutaryl-CoA:acceptor 2,3-oxidoreductase (decarboxylating)): 2 H+ + Glutaryl-CoA + ETF-Oxidized = CO2 + Crotonyl-CoA + ETF-Reduced
